Argininosuccinate lyase (gene ARGH, UniProt A6KYN9, HMDBP12537); also called ASAL, Arginosuccinase

Organism: Phocaeicola vulgatus ATCC 8482
EC: 4.3.2.1
Domains: Lyase_1 (PF00206)

Reactions:
reaction R01086 (experimental data)

Associated metabolites:
Carbamoyl

Pathways:
Alanine, aspartate and glutamate metabolism (map00250); Arginine biosynthesis (map00220); Biosynthesis of amino acids (map01230); Biosynthesis of secondary metabolites (map01110); L-arginine biosynthesis

Gene Ontology:
Biological process: arginine biosynthetic process via ornithine
Cellular component: cytoplasm
Molecular function: argininosuccinate lyase activity

References:
PMID 17579514